pridopidine
Rattus norvegicus, Comparative Toxicogenomics Database, MeSH C483720

Effects on cell and tissue processes:
- pridopidine results in increased neuronal signal transduction, in Prefrontal Cortex, Pyramidal Cells (PMID 23468085)
- SCH 23390 inhibits the reaction [pridopidine results in increased neuronal signal transduction], in Prefrontal Cortex, Pyramidal Cells (PMID 23468085)
